Reaction: Lactoisooctaosylceramide ((Gal)4 (Glc)1 (GlcNAc)3 (Cer)1) + UDP = UDP-alpha-D-galactose + (Gal)3 (Glc)1 (GlcNAc)3 (Cer)1
Not balanced or not checked.
Compounds:
- Lactoisooctaosylceramide ((Gal)4 (Glc)1 (GlcNAc)3 (Cer)1) (MNXM1092275; biggM:M02186)
- UDP (MNXM1102128; chebi:58223), C9H11N2O12P2, charge -3, SMILES O=C1C=CN([C@@H]2O[C@H](COP(=O)([O-])OP(=O)([O-])[O-])[C@@H](O)[C@H]2O)C(=O)N1
- UDP-alpha-D-galactose (MNXM1104754; chebi:66914), C15H22N2O17P2, charge -2, SMILES O=C1C=CN([C@@H]2O[C@H](COP(=O)([O-])OP(=O)([O-])O[C@H]3O[C@H](CO)[C@H](O)[C@H](O)[C@H]3O)[C@@H](O)[C@H]2O)C(=O)N1
- (Gal)3 (Glc)1 (GlcNAc)3 (Cer)1 (MNXM1104934; biggM:acglcgalacglcgal14acglcgalgluside_hs), C67H115N4O38*, charge 0, SMILES [*]C(=O)N[C@@H](CO[C@@H]1O[C@H](CO)[C@@H](O[C@@H]2O[C@H](CO)[C@H](O)[C@H](O[C@@H]3O[C@H](CO)[C@@H](O[C@@H]4O[C@H](CO[C@@H]5O[C@H](CO)[C@@H](O[C@@H]6O[C@H](CO)[C@H](O)[C@H](O)[C@H]6O)[C@H](O)[C@H]5NC(C)=O)[C@H](O)[C@H](O[C@@H]5O[C@H](CO)[C@@H](O)[C@H](O)[C@H]5NC(C)=O)[C@H]4O)[C@H](O)[C@H]3NC(C)=O)[C@H]2O)[C@H](O)[C@H]1O)[C@H](O)/C=C/CCCCCCCCCCCCC

The same reaction in each source database:
- BiGG: UDP C9H11N2O12P2 + Lactoisooctaosylceramide ((Gal)4 (Glc)1 (GlcNAc)3 (Cer)1) = UDPgalactose + (Gal)3 (Glc)1 (GlcNAc)3 (Cer)1

Names: HMR 0907

Source identifiers: BiGG HMR_0907
MetaNetX MNXR158393
